Category: Neuralgia-Neuritis, Sciatic Nerve
Organism: Homo sapiens
Source: DisGeNet, disease

Members (4):
1. CALCA, RARA, RARB, RXRA